inosine-5'-phosphate biosynthesis II

Organism: Arabidopsis thaliana
Source: AraCyc PMN 17

Reactions in order:
1. 5-amino-1-(5-phospho-β-D-ribosyl)imidazole + CO2 <=> 2 H+ + 5-amino-1-(5-phospho-D-ribosyl)imidazole-4-carboxylate (EC 4.1.1.21; AIRCARBOXY-RXN)
   enzyme: phosphoribosylaminoimidazole carboxylase, encoded by AT2G37690, AT2G05140
2. ATP + 5-amino-1-(5-phospho-D-ribosyl)imidazole-4-carboxylate + L-aspartate => H+ + ADP + phosphate + 5'-phosphoribosyl-4-(N-succinocarboxamide)-5-aminoimidazole (EC 6.3.2.6; SAICARSYN-RXN)
   enzyme: phosphoribosylaminoimidazolesuccinocarboxamide synthase, encoded by AT5G40290, AT5G40270
   enzyme: phosphoribosylaminoimidazolesuccinocarboxamide synthase, encoded by AT3G21110; evidence: PMID 8938402. Note: The cDNA encoding phosphoribosylaminoimidazole-succinocarboxamide synthase (syn. SAICAR synthetase) has been identified, isolated and partially characterized from Arabidopsis thaliana. The enzyme catalyzes, under ATP consumption, the aspartate addition at the α-amino group of 4-carboxyaminoimidazole ribonucleotide (CAIR) to form 5'-phosphoribosyl-4-(N-succinocarboxamide)-5-aminoimidazole (SAICAR) which was demonstrated by the complementation of a SAICAR synthetase deficient E. coli strain. The expression of the gene was strongest in flowers, followed by stem, root and leaves and almost absent in siliques and pollen. It could be demonstrated that the encoding gene (At3g21110, AtPURC, PUR7) expression correlates with actively dividing tissues such as meristems and is responsive to growth hormones [PMID 8938402].
3. 5'-phosphoribosyl-4-(N-succinocarboxamide)-5-aminoimidazole => fumarate + 5-amino-1-(5-phospho-D-ribosyl)imidazole-4-carboxamide (EC 4.3.2.2; AICARSYN-RXN)
   enzyme: adenylosuccinate lyase, encoded by AT1G36280, AT4G18440
4. a 10-formyltetrahydrofolate + 5-amino-1-(5-phospho-D-ribosyl)imidazole-4-carboxamide <=> a tetrahydrofolate + 5-formamido-1-(5-phospho-D-ribosyl)-imidazole-4-carboxamide (EC 2.1.2.3; AICARTRANSFORM-RXN)
   enzyme: phosphoribosylaminoimidazolecarboxamide formyltransferase, encoded by AT2G35040
5. 5-formamido-1-(5-phospho-D-ribosyl)-imidazole-4-carboxamide <=> IMP + H2O (EC 3.5.4.10; IMPCYCLOHYDROLASE-RXN)
   enzyme: IMP cyclohydrolase, encoded by AT2G35040

Genes (8): AT2G37690, AT2G05140, AT5G40290, AT5G40270, PUR7, AT1G36280, AT4G18440, AT2G35040

Identifier: PWY-6124
Pathway class: Inosine-5'-phosphate Biosynthesis
Part of: superpathway of purine nucleotides de novo biosynthesis I
Linked pathways: 5-amino-1-(5-phospho-β-D-ribosyl)imidazole -> 5-Aminoimidazole Ribonucleotide Biosynthesis
References: PMID 8938402

Summary:
Supporting evidence for this pathway in Arabidopsis thaliana col: This pathway is on the list of Common Viridiplantae Pathways (CVP) generated for the COMET project, which includes pathways that are thought to be present in all or most Viridiplantae species including algae. All UPP pathways are automatically imported into databases regardless of Pathologic predictions. Summary from MetaCyc: De novo biosynthesis of purines starts with the synthesis of IMP, which can be converted to all other purines. In the bacterium Escherichia coli IMP is synthesized from 5-amino-1-(5-phospho-β-D-ribosyl)imidazole in 6 steps (see inosine-5'-phosphate biosynthesis I). In eukaryotes the pathway consists of only 5 steps. The difference is in the first two steps, which are replaced in eukaryotes with a single reaction. The first 3 steps of this pathway are catalyzed in the yeast Saccharomyces cerevisiae by individual enzymes, while the last two steps are catalyzed by a single multifunctional enzyme. Saccharomyces cerevisiae possesses two isozymes of the multifunctional enzyme, encoded by the YLR028C and YMR120C genes. While these isozymes are indistinguishable with respect to activity, cellular location and subunit structure, they do differ in expression levels, and Ade17 is the major isozyme, accounting for approximately 90% activity[PMID 10877846, 9143321].
